A drug

[Properties]
* Formula: C17H19N. HCl
* Exact mass: 273.1284
* Mol weight: 273.80

[Efficacy]
* Antihypotensive

Name of this drug: Etifelmine hydrochloride (JAN)
KEGG drug D01837
Also called: Tensinase D

[Cross-references]
* CAS: 1146-95-8
* PubChem: 7848899
* ChEBI: 31581
* LigandBox: D01837
* J-GLOBAL: J327.468C
